Organism: Danio rerio (Zebrafish) (Brachydanio rerio)

Member: Steroidogenic acute regulatory protein, mitochondrial, gene star, UniProt Q9DG10
  cholesterol(in) = cholesterol(out) [RHEA:39747]
  Location: Mitochondrion outer membrane. Mitochondrion matrix
  Evidence for the pathway: by similarity

Pathway: cholesterol metabolism (steroid metabolism) in Danio rerio (Zebrafish) (Brachydanio rerio).
